Organism: Homo sapiens
Specific function: Plays an important role in the formation of lipid droplets (LDs) which are storage organelles at the center of lipid and energy homeostasis (PubMed:18160536) (By similarity). Directly binds to diacylglycerol (DAGs) and triacylglycerol (By similarity).

## Associated metabolites
Diacylglycerol

## Gene Ontology
Biological process: phospholipid biosynthetic process; lipid storage; positive regulation of sequestering of triglyceride; lipid droplet formation; lipid droplet organization
Cellular component: integral to endoplasmic reticulum membrane; endoplasmic reticulum membrane
Molecular function: diacylglycerol binding; triglyceride binding

## References
PMID 15489334, PMID 18160536

Protein: Fat storage-inducing transmembrane protein 1 (gene FITM1, UniProt A5D6W6, HMDBP12117); also called Fat-inducing protein 1